3 reactions in ModelSEED biochemistry, ordered through shared intermediates.

1. rxn00154 | pyruvate:NAD+ 2-oxidoreductase (CoA-acetylating) | NAD + CoA + Pyruvate <=> NADH + CO2 + Acetyl-CoA | EC 1.2.1.-, 1.2.1.M10, 1.2.4.1, 1.8.1.4, 2.3.1.12
2. rxn25164 | RXN-8807.c | Acetyl-CoA + Succinate <=> Acetate + Succinyl-CoA | EC 2.8.3.18; dG'0 -1.5 +/- 1.5 kcal/mol (dGPredictor)
3. rxn00285 | Succinate:CoA ligase (ADP-forming) | ATP + CoA + Succinate <=> ADP + Phosphate + Succinyl-CoA | EC 6.2.1.5; dG'0 0.8 +/- 0.0 kcal/mol (openTECR)

These steps belong to the MetaCyc pathway pyruvate fermentation to acetate V.
Classes: Pyruvate Fermentation to Acetate; Fermentation to Acetate; Fermentation of Pyruvate; Fermentation to Short-Chain Fatty Acids; ; Carboxylate Degradation; Generation of Precursor Metabolite and Energy; Degradation/Utilization/Assimilation
Contained in: anaerobic energy metabolism (invertebrates, mitochondrial); superpathway of anaerobic energy metabolism (invertebrates)
Contains: acetate formation from acetyl-CoA (succinate)